Eugenol
Anguilla anguilla, Comparative Toxicogenomics Database, MeSH D005054

Eugenol results in increased expression of mRNA:
- ATP6, CAT, ND5, SOD2 (PMID 21531020)
